melanoma skin cancer
Mus musculus, PhosphoSitePlus disease-associated sites

Proteins with increased modification (2):
- Marcks (myristoylated alanine rich protein kinase C substrate): S163-p increased; S156-p increased; S160-p increased; S152-p increased; PMID 20211725
- Akt1 (Akt serine/threonine kinase 1): S473-p increased (activated AKT1 promotes melanoma formation and distant metastasis); PMID 26565903
